Type: protein
Organism: Homo sapiens

Targets:
1. [this protein] up-regulates PKD1 by phosphorylation at Ser4166. PMID 17980165
2. [this protein] up-regulates the activity of SMAD6 by phosphorylation. PMID 16491121

Regulator: PRKX
Identifier: P51817
Protein name: cAMP-dependent protein kinase catalytic subunit PRKX